ZNF367: pathway-derived functional interactions
Reactome functional interaction network. Organism: Homo sapiens.

ZNF367 is acted on by [expression control] E2F4.